FGF signaling pathway
Source: PANTHER, through Pathway Commons. Organism: Homo sapiens.
Genes (107): AKT1, AKT2, AKT3, ARAF, BLNK, BTK, FGF1, FGF10, FGF11, FGF12, FGF13, FGF14, FGF17, FGF18, FGF20, FGF22, FGF3, FGF4, FGF5, FGF6, FGF7, FGF8, FGF9, FGFR1, FGFR2, FGFR3, FGFR4, FOS, FRS2, FRS3, GNA11, GNA14, GNA15, GNAQ, GRAP, GRB2, HRAS, JUN, MAP2K1, MAP2K2, MAP2K3, MAP2K4, MAP2K6, MAP2K7, MAP3K2, MAP3K3, MAP3K4, MAP3K5, MAP3K6, MAPK1, MAPK10, MAPK11, MAPK12, MAPK13, MAPK14, MAPK3, MAPK8, MAPK9, NRAS, PDPK1, PEBP1, PIK3C2A, PIK3C2B, PIK3C3, PIK3CA, PIK3CB, PIK3CD, PIK3CG, PIK3R1, PLCB1, PLCB2, PLCB3, PLCG1, PLCG2, PPP2R1A, PPP2R1B, PPP2R2A, PPP2R2B, PPP2R2C, PPP2R2D, PRKCA, PRKCB, PRKCD, PRKCE, PRKCG, PRKCH, PRKCI, PRKCQ, PRKCZ, PTPN6, RAC1, RAC2, RAF1, RASA1, RASA2, RASA4, RASA4B, RPS6KA1, RRAS, SHC1, SHC3, SOS1, SOS2, SPRY1, SPRY2, SPRY3, SPRY4
Small molecules (1): 1D-myo-inositol 1,4,5-trisphosphate
These relations were computed from reaction records, so a cited paper may support only one of the underlying steps.

Network:
AKT1 changes the state of ARAF; RAF1 [PMID 8321321, 8349614, 8637718, 9091312, 9933647, 10576742 and 62 more].
Each of AKT2, AKT3, PPP2R2D changes the state of ARAF, RAF1.
ARAF changes the state of MAP2K1 [PMID 7565670, 7565795, 7731720, 7731726, 7929275, 7935411 and 144 more]; MAP2K2 [PMID 7565670, 7565795, 7731720, 7929275, 7935411, 8051079 and 39 more].
BLNK changes the state of HRAS [PMID 1319997, 1379346, 1708307, 2558572, 3144974, 7637786 and 51 more]; NRAS [PMID 1319997, 1379346, 1708307, 2558572, 3144974, 8125934 and 31 more]; PRKCB [PMID 1319997, 1374290, 1376928, 1599430, 1705565, 1708307 and 39 more].
BTK changes the state of HRAS [PMID 1319997, 1379346, 1708307, 2558572, 3144974, 7637786 and 51 more]; NRAS [PMID 1319997, 1379346, 1708307, 2558572, 3144974, 8125934 and 31 more]; PRKCB [PMID 1319997, 1374290, 1376928, 1599430, 1705565, 1708307 and 45 more].
FGF1 changes the state of FGFR1 [PMID 1379698, 1656221, 8622701, 9139660, 11294897, 14613973 and 1 more]; FGFR2 [PMID 1379698, 1656221, 1697263, 8622701, 11294897, 18552176 and 1 more]; FGFR3 [PMID 1379698, 1656221, 8622701, 11294897, 14613973]; FGFR4 [PMID 1374684, 1379698, 1381348, 1656221, 2466336, 2833705 and 125 more].
Each of FGF10, FGF22, FGF3 changes the state of FGFR1 [PMID 1374684, 1379698, 1381348, 1656221, 2466336, 2833705 and 127 more]; FGFR2 [PMID 1379698, 1656221, 1697263, 8622701, 11294897, 18552176 and 1 more]; FGFR3, FGFR4 [PMID 1374684, 1381348, 1656221, 2466336, 2833705, 7543144 and 122 more].
Each of FGF17, FGF20, FGF4, FGF8 changes the state of FGFR1 [PMID 1379698, 8622701, 9139660, 11294897, 14613973, 16507368]; FGFR2 [PMID 1379698, 1656221, 1697263, 8622701, 11294897, 18757403]; FGFR3 [PMID 1379698, 1656221, 8622701, 11294897, 14613973]; FGFR4 [PMID 1374684, 1379698, 1381348, 1656221, 2466336, 2833705 and 125 more].
FGF18 changes the state of FGFR1 [PMID 1374684, 1381348, 1656221, 2466336, 2833705, 7543144 and 124 more]; FGFR2 [PMID 1379698, 1656221, 1697263, 8622701, 11294897, 18757403]; FGFR3 [PMID 1379698, 1656221, 8622701, 11294897, 14613973]; FGFR4 [PMID 1374684, 1379698, 1381348, 1656221, 2466336, 2833705 and 125 more].
FGF5 changes the state of FGFR1 [PMID 1379698, 8622701, 9139660, 11294897, 14613973, 16507368]; FGFR2 [PMID 1379698, 1656221, 1697263, 8622701, 11294897, 18757403]; FGFR3 [PMID 1379698, 1656221, 8622701, 11294897, 14613973]; FGFR4 [PMID 1374684, 1381348, 1656221, 2466336, 2833705, 7543144 and 122 more].
FGF6 changes the state of FGFR1 [PMID 1379698, 8622701, 9139660, 11294897, 14613973, 16507368]; FGFR2 [PMID 1379698, 1656221, 1697263, 8622701, 11294897, 18552176 and 1 more]; FGFR3 [PMID 1374684, 1381348, 1656221, 2466336, 2833705, 7543144 and 122 more]; FGFR4 [PMID 1374684, 1379698, 1381348, 1656221, 2466336, 2833705 and 125 more].
FGF7 changes the state of FGFR1 [PMID 1374684, 1381348, 1656221, 2466336, 2833705, 7543144 and 124 more]; FGFR2 [PMID 1379698, 1656221, 1697263, 8622701, 11294897, 18552176 and 1 more]; FGFR3, FGFR4 [PMID 1374684, 1381348, 1656221, 2466336, 2833705, 7543144 and 122 more].
FGF9 changes the state of FGFR1 [PMID 1379698, 8622701, 9139660, 11294897, 14613973, 16507368]; FGFR2 [PMID 1379698, 1656221, 1697263, 8622701, 11294897, 18552176 and 1 more]; FGFR3 [PMID 1379698, 1656221, 8622701, 11294897, 14613973]; FGFR4 [PMID 1374684, 1379698, 1381348, 1656221, 2466336, 2833705 and 125 more].
Each of FGFR1, FGFR3, FGFR4 changes the state of AKT1, AKT3 [PMID 1374684, 1381348, 2466336, 2833705, 7543144, 7624799 and 118 more]; AKT2 [PMID 1374684, 1381348, 2466336, 2833705, 7543144, 7624799 and 123 more]; HRAS, NRAS [PMID 1371879, 1377053, 1569084, 1721591, 1898771, 7637786 and 95 more]; PRKCA, PRKCB, PRKCD, PRKCE, PRKCG, PRKCH, PRKCI, PRKCQ, PRKCZ.
FGFR2 changes the state of AKT1 [PMID 1374684, 1381348, 2466336, 2833705, 7543144, 7624799 and 119 more]; AKT2 [PMID 1374684, 1381348, 2466336, 2833705, 7543144, 7624799 and 123 more]; AKT3 [PMID 1374684, 1381348, 2466336, 2833705, 7543144, 7624799 and 118 more]; HRAS, NRAS [PMID 1371879, 1377053, 1569084, 1721591, 1898771, 7637786 and 95 more]; PRKCA, PRKCB, PRKCD, PRKCE, PRKCG, PRKCH, PRKCI, PRKCQ, PRKCZ.
FRS2 changes the state of AKT1, AKT3 [PMID 1374684, 1381348, 2466336, 2833705, 7543144, 7624799 and 115 more]; AKT2 [PMID 1374684, 1381348, 2466336, 2833705, 7543144, 7624799 and 120 more]; HRAS, NRAS [PMID 1371879, 1377053, 1569084, 1604323, 1721591, 1898771 and 110 more]; PRKCA, PRKCB, PRKCD, PRKCE, PRKCG, PRKCH, PRKCI, PRKCQ, PRKCZ.
FRS3 changes the state of HRAS, NRAS [PMID 1371879, 1377053, 1569084, 1604323, 1721591, 1898771 and 110 more]; PRKCA, PRKCB, PRKCD, PRKCE, PRKCG, PRKCH, PRKCI, PRKCQ, PRKCZ.
Each of GNA11, GNA14, GNA15, GNAQ changes the state of PRKCA [PMID 1319997, 1333955, 1644792, 2550068, 2558572, 2841328 and 42 more]; PRKCB [PMID 1319997, 1333955, 1644792, 2550068, 2558572, 2841328 and 34 more]; PRKCD [PMID 1319997, 1333955, 1644792, 2550068, 2558572, 2841328 and 43 more]; PRKCE [PMID 1319997, 1333955, 1644792, 2550068, 2558572, 2841328 and 34 more]; PRKCG [PMID 1319997, 1333955, 1644792, 2550068, 2558572, 2841328 and 25 more]; PRKCH [PMID 1319997, 1333955, 1644792, 2550068, 2558572, 2841328 and 22 more]; PRKCQ [PMID 1319997, 1333955, 1644792, 2550068, 2558572, 2841328 and 36 more].
Each of GRAP, PTPN6, RASA4B changes the state of HRAS, NRAS, PRKCA, PRKCB, PRKCD, PRKCE, PRKCG, PRKCH, PRKCI, PRKCQ, PRKCZ.
HRAS changes the state of ARAF [PMID 7758431, 11399424, 12461567, 15220003, 15221855, 15541651 and 5 more]; RAC1 [PMID 1652056, 7627555, 7982920, 8052307, 9029085, 9307042 and 67 more]; RAC2; RAF1 [PMID 1386920, 1639773, 1708096, 1990291, 1996324, 7758431 and 49 more].
MAP2K1 changes the state of MAPK1 [PMID 1330321, 1381507, 3287375, 7559390, 7651428, 7898932 and 983 more]; MAPK3 [PMID 1330321, 1381507, 1835084, 3287375, 7535768, 7559390 and 1109 more].
MAP2K2 changes the state of MAPK1 [PMID 1330321, 1381507, 3287375, 7559390, 7651428, 7898932 and 154 more]; MAPK3 [PMID 1330321, 1381507, 1835084, 3287375, 7535768, 7559390 and 1099 more].
MAP2K3 changes the state of MAPK13 [PMID 9790884, 10066767, 10201954, 11460167, 12217523, 12620219 and 23 more]; MAPK14 [PMID 7535770, 7592586, 7693711, 7839144, 7914033, 7997261 and 397 more].
MAP2K4 changes the state of MAPK10 [PMID 8878481, 9162092, 9362518, 10318845, 10748139, 11062067 and 69 more]; MAPK8 [PMID 7600581, 7600582, 7652575, 7839144, 7992057, 8137421 and 302 more]; MAPK9 [PMID 7600581, 7600582, 7992057, 8878481, 9162092, 9305638 and 123 more].
MAP2K6 changes the state of MAPK14 [PMID 7535770, 7592586, 7693711, 7839144, 7914033, 7997261 and 403 more].
MAP2K7 changes the state of MAPK8 [PMID 7839144, 8137421, 8878481, 9162092, 9312068, 9362518 and 250 more].
MAP3K5 changes the state of MAP2K7 [PMID 8974401, 9215629, 9384583, 9564042, 9743501, 12887920 and 3 more].
NRAS changes the state of ARAF [PMID 7758431, 11399424, 12461567, 15220003, 15221855, 15541651 and 5 more]; RAC1 [PMID 1652056, 7627555, 7982920, 8052307, 9029085, 9307042 and 67 more]; RAC2; RAF1 [PMID 1386920, 1639773, 1708096, 1990291, 1996324, 7758431 and 45 more].
PDPK1 changes the state of AKT1 [PMID 7637810, 8524413, 8617294, 8978681, 9065430, 9094314 and 1405 more].
PEBP1 changes the state of ARAF [PMID 7565670, 9858547, 10209122, 10409742, 10725339, 10891492 and 14 more]; RAF1 [PMID 7565670, 9858547, 10209122, 10409742, 10725339, 10891492 and 24 more].
PIK3C2A changes the state of AKT1, AKT2, AKT3, HRAS, NRAS, PRKCA, PRKCB, PRKCD, PRKCE, PRKCG, PRKCH, PRKCQ, PRKCZ; PRKCI [PMID 16125198, 18452278, 18489133, 19276368, 21406692, 21419810 and 15 more].
PIK3C2B changes the state of AKT1, AKT2, AKT3, HRAS, NRAS, PRKCA, PRKCB, PRKCD, PRKCE, PRKCG, PRKCH, PRKCI, PRKCQ, PRKCZ.
PIK3C3 changes the state of AKT1, AKT3 [PMID 1374684, 1381348, 2466336, 2833705, 7543144, 7624799 and 115 more]; AKT2 [PMID 1374684, 1381348, 2466336, 2833705, 7543144, 7624799 and 120 more]; HRAS, NRAS, PRKCA, PRKCB, PRKCD, PRKCE, PRKCG, PRKCH, PRKCI, PRKCQ, PRKCZ.
PIK3CA changes the state of AKT1 [PMID 1374684, 1381348, 1652056, 2466336, 2833705, 7543144 and 701 more]; AKT2 [PMID 1374684, 1381348, 1652056, 2466336, 2833705, 7543144 and 152 more]; AKT3 [PMID 1374684, 1381348, 1652056, 2466336, 2833705, 7543144 and 145 more]; HRAS [PMID 1549362, 1652056, 2116237, 2121370, 2833817, 7637787 and 57 more]; NRAS, PRKCG, PRKCH, PRKCI; PDPK1 [PMID 1374684, 1381348, 1652056, 2466336, 2833705, 7543144 and 148 more]; PRKCA, PRKCB [PMID 1334462, 2196173, 16861033, 26029847]; PRKCD [PMID 1334462, 2196173, 7499357, 8749392, 9305920, 9889098 and 9 more]; PRKCE [PMID 1334462, 2196173, 11749377, 16678913, 26029847]; PRKCQ [PMID 1334462, 2196173, 11358993, 11956228, 12473184, 14764585 and 3 more]; PRKCZ [PMID 1334462, 2196173, 7737351, 9029085, 10082559, 10891480 and 5 more].
PIK3CB changes the state of AKT1 [PMID 1374684, 1381348, 1652056, 2466336, 2833705, 7543144 and 185 more]; AKT2 [PMID 1374684, 1381348, 1652056, 2466336, 2833705, 7543144 and 149 more]; AKT3 [PMID 1374684, 1381348, 1652056, 2466336, 2833705, 7543144 and 144 more]; HRAS [PMID 1549362, 1652056, 2116237, 2121370, 2833817, 7637787 and 55 more]; NRAS, PRKCG, PRKCH, PRKCI; PRKCA, PRKCB [PMID 1334462, 2196173, 16861033, 26029847]; PRKCD [PMID 1334462, 2196173, 7499357, 8749392, 9305920, 9889098 and 8 more]; PRKCE [PMID 1334462, 2196173, 11749377, 16678913, 26029847]; PRKCQ [PMID 1334462, 2196173, 11358993, 12473184, 16978534, 17548359 and 1 more]; PRKCZ [PMID 1334462, 2196173, 7737351, 9029085, 10082559, 10891480 and 5 more].
PIK3CD changes the state of AKT1, AKT3 [PMID 1372019, 1374684, 1381348, 2466336, 2833705, 7543144 and 120 more]; AKT2 [PMID 1372019, 1374684, 1381348, 2466336, 2833705, 7543144 and 125 more]; HRAS, NRAS, PRKCG, PRKCH, PRKCI; PRKCA, PRKCB, PRKCZ [PMID 1334462, 2196173, 16861033, 26029847]; PRKCD [PMID 1334462, 2196173, 7499357, 8749392, 9305920, 9889098 and 8 more]; PRKCE [PMID 1334462, 2196173, 11749377, 16678913, 26029847]; PRKCQ [PMID 1334462, 2196173, 11358993, 12473184, 16978534, 17548359 and 1 more].
PIK3CG changes the state of AKT1 [PMID 1374684, 1381348, 1652056, 2466336, 2833705, 7543144 and 185 more]; AKT2 [PMID 1374684, 1381348, 1652056, 2466336, 2833705, 7543144 and 149 more]; AKT3 [PMID 1374684, 1381348, 1652056, 2466336, 2833705, 7543144 and 144 more]; HRAS [PMID 1549362, 1652056, 2116237, 2121370, 2833817, 7637787 and 55 more]; NRAS, PRKCA, PRKCB, PRKCD, PRKCE, PRKCG, PRKCH, PRKCI, PRKCQ; PRKCZ [PMID 15630457, 18596232].
PIK3R1 changes the state of AKT1 [PMID 1372019, 1374684, 1381348, 1652056, 2466336, 2833705 and 1447 more]; AKT2 [PMID 1372019, 1374684, 1381348, 1652056, 2466336, 2833705 and 157 more]; AKT3 [PMID 1372019, 1374684, 1381348, 1652056, 2466336, 2833705 and 150 more].
Each of PLCB1, PLCB2, PLCB3 changes the state of PRKCA [PMID 1319997, 1333955, 1374290, 1376928, 1599430, 1644792 and 68 more]; PRKCB [PMID 1319997, 1333955, 1374290, 1376928, 1599430, 1644792 and 60 more]; PRKCD [PMID 1319997, 1333955, 1374290, 1376928, 1599430, 1644792 and 69 more]; PRKCE [PMID 1319997, 1333955, 1374290, 1376928, 1599430, 1644792 and 60 more]; PRKCG [PMID 1319997, 1333955, 1374290, 1376928, 1599430, 1644792 and 51 more]; PRKCH [PMID 1319997, 1333955, 1374290, 1376928, 1599430, 1644792 and 48 more]; PRKCQ [PMID 1319997, 1333955, 1374290, 1376928, 1599430, 1644792 and 62 more].
PLCG1 changes the state of HRAS [PMID 1319997, 1379346, 1708307, 2558572, 3144974, 7637786 and 53 more]; NRAS [PMID 1319997, 1379346, 1708307, 2558572, 3144974, 8125934 and 33 more]; PRKCA [PMID 1319997, 1333955, 1644792, 1708307, 2550068, 2558572 and 62 more]; PRKCB [PMID 1319997, 1333955, 1644792, 1708307, 2550068, 2558572 and 54 more]; PRKCD [PMID 1319997, 1333955, 1644792, 1708307, 2550068, 2558572 and 63 more]; PRKCE [PMID 1319997, 1333955, 1644792, 1708307, 2550068, 2558572 and 54 more]; PRKCG [PMID 1319997, 1333955, 1644792, 1708307, 2550068, 2558572 and 45 more]; PRKCH [PMID 1319997, 1333955, 1644792, 1708307, 2550068, 2558572 and 42 more]; PRKCI; PRKCQ [PMID 1319997, 1333955, 1644792, 1708307, 2550068, 2558572 and 56 more]; PRKCZ [PMID 7612269, 8034732, 11048639, 11118617, 11395409, 16861033]; RRAS [PMID 1319997, 1708307, 2558572, 3144974, 8125934, 8316840 and 31 more].
PLCG2 changes the state of AKT1, AKT3 [PMID 1374684, 1381348, 2466336, 2833705, 7543144, 7624799 and 115 more]; AKT2 [PMID 1374684, 1381348, 2466336, 2833705, 7543144, 7624799 and 120 more]; HRAS [PMID 1319997, 1379346, 1708307, 2558572, 3144974, 7637786 and 51 more]; NRAS [PMID 1319997, 1379346, 1708307, 2558572, 3144974, 8125934 and 31 more]; PRKCA [PMID 1319997, 1333955, 1334462, 1374290, 1376928, 1599430 and 71 more]; PRKCB [PMID 1319997, 1333955, 1334462, 1374290, 1376928, 1599430 and 63 more]; PRKCD [PMID 1319997, 1333955, 1334462, 1374290, 1376928, 1599430 and 72 more]; PRKCE [PMID 1319997, 1333955, 1334462, 1374290, 1376928, 1599430 and 63 more]; PRKCG [PMID 1319997, 1333955, 1374290, 1376928, 1599430, 1644792 and 51 more]; PRKCH [PMID 1319997, 1333955, 1374290, 1376928, 1599430, 1644792 and 48 more]; PRKCI; PRKCQ [PMID 1319997, 1333955, 1334462, 1374290, 1376928, 1599430 and 65 more]; PRKCZ [PMID 1334462, 2196173, 7612269, 8034732, 11048639, 11118617 and 3 more]; RRAS [PMID 1319997, 1708307, 2558572, 3144974, 8125934, 8316840 and 29 more].
PPP2R1A changes the state of ARAF [PMID 8637718, 11325826, 11494123, 11756411, 12932319, 14530258 and 21 more]; RAF1 [PMID 7760835, 8601312, 8637718, 10205168, 11325826, 11494123 and 27 more].
PPP2R1B changes the state of ARAF, RAF1 [PMID 8637718, 11325826, 11494123, 11756411, 12932319, 14530258 and 21 more].
PPP2R2A changes the state of ARAF; RAF1 [PMID 12932319, 16239230].
PPP2R2B changes the state of ARAF [PMID 17097148]; RAF1 [PMID 7760835, 8601312, 10205168, 12932319, 15664191, 17097148 and 3 more].
PPP2R2C changes the state of ARAF, RAF1 [PMID 17097148].
Each of RAC1, RAC2 changes the state of MAP3K2, MAP3K3, MAP3K4.
RAF1 changes the state of MAP2K1 [PMID 1330321, 7565670, 7565795, 7706312, 7731720, 7731726 and 200 more]; MAP2K2 [PMID 7565670, 7565795, 7706312, 7731720, 7760801, 7760835 and 78 more].
RASA1 changes the state of HRAS [PMID 1460037, 1532814, 1549362, 1604323, 1645724, 2116237 and 62 more]; NRAS [PMID 1460037, 1532814, 1604323, 1645724, 1904555, 2122974 and 16 more]; PRKCA, PRKCB, PRKCD, PRKCE, PRKCG, PRKCH, PRKCI, PRKCQ, PRKCZ.
RASA2 changes the state of HRAS [PMID 1549362, 2116237, 2121370, 2833817, 7637787, 7935405 and 26 more]; NRAS, PRKCA, PRKCB, PRKCD, PRKCE, PRKCG, PRKCH, PRKCI, PRKCQ, PRKCZ.
RASA4 changes the state of HRAS [PMID 11448776, 16431904, 16815298, 21460216]; NRAS, PRKCA, PRKCB, PRKCD, PRKCE, PRKCG, PRKCH, PRKCI, PRKCQ, PRKCZ.
SHC1 changes the state of AKT1 [PMID 1374684, 1381348, 1652056, 2466336, 2833705, 7543144 and 184 more]; AKT2 [PMID 1374684, 1381348, 1652056, 2466336, 2833705, 7543144 and 149 more]; AKT3 [PMID 1374684, 1381348, 1652056, 2466336, 2833705, 7543144 and 144 more]; HRAS [PMID 1371879, 1377053, 1379346, 1460037, 1532814, 1549362 and 245 more]; NRAS [PMID 1371879, 1377053, 1460037, 1532814, 1569084, 1604323 and 131 more]; PRKCA, PRKCB [PMID 1334462, 2196173, 7612269, 8034732, 11048639, 11118617 and 3 more]; PRKCD [PMID 1334462, 2196173, 7499357, 7612269, 8034732, 8749392 and 14 more]; PRKCE [PMID 1334462, 2196173, 7612269, 8034732, 11048639, 11118617 and 4 more]; PRKCG, PRKCH, PRKCI; PRKCQ [PMID 1334462, 2196173, 7612269, 8034732, 11048639, 11118617 and 6 more]; PRKCZ [PMID 1334462, 2196173, 7612269, 7737351, 8034732, 9029085 and 8 more].
SHC3 changes the state of HRAS, NRAS [PMID 1371879, 1377053, 1569084, 1721591, 1898771, 7637786 and 95 more]; PRKCA, PRKCB, PRKCD, PRKCE, PRKCG, PRKCH, PRKCI, PRKCQ, PRKCZ.
SOS1 changes the state of AKT1 [PMID 1374684, 1381348, 1652056, 2466336, 2833705, 7543144 and 193 more]; AKT2 [PMID 1374684, 1381348, 1652056, 2466336, 2833705, 7543144 and 149 more]; AKT3 [PMID 1374684, 1381348, 1652056, 2466336, 2833705, 7543144 and 144 more]; HRAS [PMID 1371879, 1377053, 1379346, 1460037, 1532814, 1549362 and 261 more]; NRAS [PMID 1371879, 1377053, 1460037, 1532814, 1569084, 1604323 and 150 more]; PRKCA [PMID 1374290, 1376928, 1599430, 1705565, 2011584, 2841328 and 19 more]; PRKCB [PMID 1374290, 1376928, 1599430, 1705565, 2011584, 2841328 and 16 more]; PRKCD [PMID 1374290, 1376928, 1599430, 1705565, 2011584, 2841328 and 22 more]; PRKCE [PMID 1374290, 1376928, 1599430, 1705565, 2011584, 2841328 and 12 more]; PRKCG [PMID 1374290, 1376928, 1599430, 1705565, 2011584, 2841328 and 6 more]; PRKCH [PMID 1374290, 1376928, 1599430, 1705565, 2011584, 2841328 and 5 more]; PRKCI; PRKCQ [PMID 1374290, 1376928, 1599430, 1705565, 2011584, 2841328 and 14 more]; PRKCZ [PMID 7612269, 7737351, 8034732, 9029085, 10082559, 10891480 and 5 more].
SOS2 changes the state of HRAS [PMID 7513258, 7629138, 7731718, 8387483, 8479541, 8490966 and 25 more]; NRAS [PMID 10446041, 11399424, 12461567, 15082862, 15110798, 15179030 and 10 more]; PRKCA, PRKCB, PRKCD, PRKCE, PRKCG, PRKCH, PRKCI, PRKCQ, PRKCZ.
Each of SPRY1, SPRY2, SPRY3, SPRY4 changes the state of GRAP, SOS1, SOS2.
ARAF controls phosphorylation of MAP2K1 [PMID 7731726, 8131746, 8621729, 10206983, 10341237, 11042690 and 109 more]; MAP2K2 [PMID 10341237, 11752597, 12461567, 15082862, 15220003, 15541651 and 4 more].
Each of FGF1, FGF10, FGF11, FGF12, FGF13, FGF14, FGF17, FGF18, FGF20, FGF22, FGF3, FGF4, FGF5, FGF6, FGF7, FGF8, FGF9 controls phosphorylation of FGFR1, FGFR2, FGFR3, FGFR4.
Each of FGFR1, FGFR2, FGFR3, FGFR4 controls phosphorylation of AKT1, AKT2, AKT3 [PMID 15996891, 16303314]; SPRY1, SPRY2, SPRY3, SPRY4.
Each of FRS2, FRS3, GRAP, PIK3C2A, PIK3C2B, PIK3C3, PIK3CD, PLCG1, PLCG2, PTPN6, RASA1, RASA2, RASA4, RASA4B, SHC3, SOS2 controls phosphorylation of AKT1, AKT2, AKT3, SPRY1, SPRY2, SPRY3, SPRY4.
MAP2K1 controls phosphorylation of MAPK1 [PMID 1330321, 1381507, 7559390, 7651428, 7898932, 7992057 and 938 more]; MAPK3 [PMID 1330321, 1381507, 1835084, 7535768, 7559390, 7651428 and 1060 more].
MAP2K2 controls phosphorylation of MAPK1 [PMID 1330321, 1381507, 7559390, 7651428, 7898932, 7992057 and 110 more]; MAPK3 [PMID 1330321, 1381507, 1835084, 7535768, 7559390, 7651428 and 1059 more].
MAP2K3 controls phosphorylation of MAPK11 [PMID 7535770, 7592586, 8622669, 8636072, 8798750, 9169478 and 28 more]; MAPK12 [PMID 9790884, 11238375, 11460167, 12217523, 12620219, 14665666 and 3 more]; MAPK13 [PMID 9790884, 10066767, 10201954, 11460167, 12217523, 12620219 and 23 more]; MAPK14 [PMID 7535770, 7592586, 7693711, 7839144, 7914033, 7997261 and 397 more].
MAP2K4 controls phosphorylation of MAPK10 [PMID 8878481, 9162092, 9362518, 10318845, 10748139, 11062067 and 68 more]; MAPK8 [PMID 7600581, 7600582, 7652575, 7839144, 7992057, 8137421 and 301 more]; MAPK9 [PMID 7600581, 7600582, 7992057, 8878481, 9162092, 9305638 and 122 more].
MAP2K6 controls phosphorylation of MAPK11 [PMID 7535770, 7592586, 7693711, 8622669, 8633070, 8636072 and 35 more]; MAPK12 [PMID 7693711, 8633070, 8663524, 9430721, 9790884, 10066767 and 39 more]; MAPK13 [PMID 7693711, 8633070, 8663524, 9430721, 10066767, 10201954 and 28 more]; MAPK14 [PMID 7535770, 7592586, 7693711, 7839144, 7914033, 7997261 and 403 more].
MAP2K7 controls phosphorylation of MAPK10 [PMID 8878481, 9162092, 9362518, 10318845, 10748139, 11062067 and 53 more]; MAPK8 [PMID 7839144, 8137421, 8878481, 9162092, 9312068, 9362518 and 249 more]; MAPK9 [PMID 8878481, 9162092, 9362518, 10318845, 10748139, 11062067 and 94 more].
MAP3K2 controls phosphorylation of MAP2K3, MAP2K6; MAP2K4, MAP2K7 [PMID 14734742].
MAP3K3 controls phosphorylation of MAP2K3, MAP2K4, MAP2K6, MAP2K7.
Each of MAP3K4, MAP3K6 controls phosphorylation of MAP2K3, MAP2K4, MAP2K7; MAP2K6 [PMID 8663074, 8974401, 9362518, 9564042, 9639556, 9774977 and 13 more].
MAP3K5 controls phosphorylation of MAP2K3 [PMID 8533096, 8622669, 8663074, 8974401, 9003778, 9162092 and 38 more]; MAP2K4 [PMID 7855889, 7997270, 8974401, 9003778, 9162092, 10727406 and 21 more]; MAP2K6 [PMID 8533096, 8622669, 8663074, 8974401, 9362518, 9564042 and 41 more]; MAP2K7 [PMID 16200196, 16406523, 16537970].
MAPK1 controls phosphorylation of RPS6KA1 [PMID 8387505, 9430688, 11335727, 11532940, 11544482, 12832467 and 27 more].
MAPK3 controls phosphorylation of RPS6KA1 [PMID 8387505, 9430688, 11335727, 11532940, 11544482, 11583116 and 81 more].
PDPK1 controls phosphorylation of AKT1 [PMID 7637810, 8524413, 8617294, 8978681, 9065430, 9094314 and 1399 more].
PIK3CA controls phosphorylation of AKT1 [PMID 8524413, 8617294, 8978681, 9065430, 9108028, 9109420 and 540 more]; AKT2, AKT3, SPRY1, SPRY2, SPRY3, SPRY4.
PIK3CB controls phosphorylation of AKT1 [PMID 8524413, 8617294, 8978681, 9065430, 9108028, 9109420 and 14 more]; AKT2, AKT3, SPRY1, SPRY2, SPRY3, SPRY4.
PIK3CG controls phosphorylation of AKT1 [PMID 11406619, 16260598]; AKT2, AKT3, SPRY1, SPRY2, SPRY3, SPRY4.
PRKCA controls phosphorylation of PEBP1 [PMID 12551925, 14654844, 16916643, 17170028, 19096942, 20068231 and 12 more].
Each of PRKCB, PRKCG controls phosphorylation of PEBP1 [PMID 12551925].
PRKCD controls phosphorylation of PEBP1 [PMID 14654844, 16916643, 17170028, 19096942, 20068231, 20166139 and 11 more].
Each of PRKCE, PRKCH, PRKCI, PRKCQ controls phosphorylation of PEBP1.
PRKCZ controls phosphorylation of PEBP1 [PMID 10891480, 12551925].
Each of RAC1, RAC2 controls phosphorylation of MAP3K2, MAP3K3, MAP3K4, MAP3K5, MAP3K6.
RAF1 controls phosphorylation of MAP2K1 [PMID 1330321, 7706312, 7731720, 7731726, 7760835, 7898932 and 163 more]; MAP2K2 [PMID 7706312, 7731720, 7760835, 7898932, 8223433, 8607979 and 39 more].
SHC1 controls phosphorylation of AKT1 [PMID 8524413, 8617294, 8978681, 9065430, 9108028, 9109420 and 12 more]; AKT2, AKT3, SPRY1, SPRY2, SPRY3, SPRY4.
SOS1 controls phosphorylation of AKT1 [PMID 8524413, 8617294, 8978681, 9065430, 9108028, 9109420 and 22 more]; AKT2, AKT3, SPRY1, SPRY2, SPRY3, SPRY4.
Each of BLNK, BTK controls production of 1D-myo-inositol 1,4,5-trisphosphate [PMID 1319997, 1708307, 2558572, 3144974, 8125934, 8316840 and 20 more].
Each of GNA11, GNA14, GNA15, GNAQ controls production of 1D-myo-inositol 1,4,5-trisphosphate [PMID 1319997, 2558572, 3144974, 8474027, 15143197, 16452634 and 1 more].
Each of PLCB1, PLCB2, PLCB3 controls production of 1D-myo-inositol 1,4,5-trisphosphate [PMID 1319997, 1328213, 1708307, 2558572, 3144974, 7683662 and 35 more].
PLCG1 controls production of 1D-myo-inositol 1,4,5-trisphosphate [PMID 1319997, 1708307, 2558572, 3144974, 7486687, 8050374 and 34 more].
PLCG2 controls production of 1D-myo-inositol 1,4,5-trisphosphate [PMID 1319997, 1708307, 2558572, 3144974, 8125934, 8316840 and 28 more].
Found in complexes with one another: FGFR1, FRS2, GRAP, PIK3C2A, PLCG1, PTPN6, RASA1, SHC1, SOS1 [PMID 9489702, 11377828, 15689573, 15696170, 16621671].
Found in complexes with one another: FGFR2, FRS3, GRAP, PIK3C2B, PLCG2, PTPN6, RASA2, SHC3, SOS2 [PMID 11377828, 15689573, 16621671].
Found in complexes with one another: FGFR3, FRS2, GRAP, PIK3C3, PLCG1, PTPN6, RASA4, SHC1, SOS1 [PMID 15689573].
Found in complexes with one another: FGFR4, FRS2, GRAP, PIK3CA, PLCG1, PTPN6, RASA4B, SHC1, SOS1 [PMID 15689573].
Found in complexes with one another: FGFR1, FRS2, GRAP, PIK3CB, PLCG1, PTPN6, RASA1, SHC1, SOS1.
Found in complexes with one another: FGFR1, FRS2, GRAP, PIK3CD, PLCG1, PTPN6, RASA1, SHC1, SOS1.
Found in complexes with one another: FGFR1, FRS2, GRAP, PIK3CG, PLCG1, PTPN6, RASA1, SHC1, SOS1.
Found in complexes with one another: FGFR2, FRS3, PIK3C2B, PLCG2, RASA2, SHC1, SOS2 [PMID 11377828, 16621671].
Found in complexes with one another: GRB2, SHC1, SOS1 [PMID 7556090, 8112292, 9489702, 9716598, 11071869, 11377828 and 7 more].
Found in complexes with one another: FGFR2, FRS3, PIK3C2B, PLCG2, RASA2, SHC3, SOS1 [PMID 11377828, 15689573, 16621671].
Found in complexes with one another: FGFR2, FRS2, PIK3C2B, PLCG2, RASA2, SHC3, SOS2 [PMID 15689573].
Found in complexes with one another: FGFR1, FRS3, PIK3C2A, PLCG1, RASA1, SHC3, SOS2 [PMID 15689573].
Found in complexes with one another: FGFR3, FRS3, PIK3C3, PLCG2, RASA4, SHC3, SOS2 [PMID 15689573].
Found in complexes with one another: FGFR4, FRS3, PIK3CA, PLCG2, RASA4B, SHC3, SOS2 [PMID 15689573].
Found in complexes with one another: FGFR1, FRS3, PIK3CB, PLCG2, RASA1, SHC3, SOS2 [PMID 15689573].
Found in complexes with one another: FGFR2, FRS3, PIK3CD, PLCG2, RASA1, SHC3, SOS2.
Found in complexes with one another: FGFR2, FRS3, PIK3CG, PLCG2, RASA2, SHC3, SOS2.
Found in complexes with one another: FGFR2, PIK3C2B, PLCG1, RASA2 [PMID 15689573].
Found in complexes with one another: FGFR2, PIK3C2A, PLCG2, RASA2.
Found in complexes with one another: FGFR1, PIK3C2B, RASA2.
Found in complexes with one another: FGFR1, PIK3C3, RASA4.
Found in complexes with one another: FGFR1, PIK3CA, RASA4B.
Found in complexes with one another: FGFR2, PIK3C3, RASA4.
Found in complexes with one another: FGFR2, PIK3CA, RASA4B.
Found in complexes with one another: FGFR2, PIK3CB, RASA2.
Found in complexes with one another: FGFR3, PIK3C2A, RASA1.
Found in complexes with one another: FGFR3, PIK3C2B, RASA2.
Found in complexes with one another: FGFR3, PIK3CA, RASA4B.
Found in complexes with one another: FGFR3, PIK3CB, RASA4.
Found in complexes with one another: FGFR3, PIK3CD, RASA2.
Found in complexes with one another: FGFR3, PIK3CG, RASA4.
Found in complexes with one another: FGFR4, PIK3C2A, RASA1.
Found in complexes with one another: FGFR4, PIK3C2B, RASA2.
Found in complexes with one another: FGFR4, PIK3C3, RASA4.
Found in complexes with one another: FGFR4, PIK3CB, RASA4B.
Found in complexes with one another: FGFR4, PIK3CD, RASA4.
Found in complexes with one another: FGFR4, PIK3CG, RASA4B.
Found in complexes with one another: PIK3C2B, RASA1.
Found in complexes with one another: PIK3C3, RASA1.
Found in complexes with one another: PIK3CA, RASA1.
Found in complexes with one another: PIK3C3, RASA2.
Found in complexes with one another: PIK3CA, RASA2.
Found in complexes with one another: PIK3C2A, RASA4.
Found in complexes with one another: PIK3C2B, RASA4.
Found in complexes with one another: PIK3CA, RASA4.
Found in complexes with one another: PIK3C2A, RASA4B.
Found in complexes with one another: PIK3C2B, RASA4B.
Found in complexes with one another: PIK3C3, RASA4B.
Found in complexes with one another: PIK3CD, RASA4B.
Found in complexes with one another: PIK3CA, PIK3R1 [PMID 10372961, 10508235, 11114738, 13678960, 14681455, 15689573 and 7 more].
Found in complexes with one another: FOS, JUN [PMID 7816143, 8628277, 9334186, 9443941, 9510247, 9732876 and 8 more].